Protein: LCK (LCK proto-oncogene, Src family tyrosine kinase)
Organism: Homo sapiens
Source: PhosphoSitePlus regulatory sites
Protein type: EC 2.7.10.2; KINASE; Kinase, protein; Oncoprotein; Protein kinase, TK; Protein kinase, tyrosine (non-receptor)
UniProt: P06239

Modified sites with a known effect (6):
- S59 phosphorylation: EGSNPPAsPLQDNLV | function: molecular association, regulation; enzymatic activity, inhibited | process: cell adhesion, inhibited | protein binding: SQSTM1 (induced) | PMID 27941787; 7597029; 8618896
- K99 ubiquitylation: EQSGEWWkAQSLTTG | domain SH3_1 | function: phosphorylation | process: transcription, induced | note: induces phosphorylation at Y394 | PMID 38225265
- Y192 phosphorylation: NLDNGGFyISPRITF | domain SH2 | function: molecular association, regulation; enzymatic activity, inhibited; activity, inhibited; phosphorylation | process: signaling pathway regulation | protein binding: ZAP70 (disrupted); LAT (disrupted); CD3E (disrupted); PLCG1 (disrupted) | note: leads to lower ERK activation and less protein binding (pTyr proteins in lysates and pTyr peptides in vitro through Lck's SH2 domain); regulates phosphorylation of itself and inhibits ZAP70 and CD3Z phosphorylation, thus inhibiting TCR signaling; inhibits ZAP70 phosphorylation | PMID 33225946; 34321230; 8798764
- K276 ubiquitylation: KVAVKSLkQGSMSPD | domain PK_Tyr_Ser-Thr | function: phosphorylation | process: transcription, induced | note: induces phosphorylation at Y394 | PMID 38225265
- Y394 phosphorylation: RLIEDNEyTAREGAK | domain PK_Tyr_Ser-Thr | function: molecular association, regulation; intracellular localization; protein conformation; enzymatic activity, induced | process: carcinogenesis, induced; DNA repair, induced; cell growth, induced; transcription, induced; cell growth, altered | protein binding: Lck (induced) | PMID 10962552; 11828322; 14623872; 18541536; 19776125; 20541955; 23202272; 29989005; 35638332; 36372231
- Y505 phosphorylation: FTATEGQyQPQP___ | function: molecular association, regulation; intracellular localization; enzymatic activity, inhibited; activity, inhibited; protein conformation; phosphorylation | process: cell growth, altered | protein binding: Lck (induced); SKAP55 (induced); SKAP2 (induced) | PMID 10962552; 1639064; 17897955; 20541955; 2141684; 23202272; 2503711; 3352600; 34321230; 35638332; 36078131; 38483858
